A biochemical reaction

Equation
4-Keto-2-undecylpyrroline + NADPH + H+ <=> 2-Undecylpyrrole + NADP+ + H2O

Compounds
* H2O (C00001, H2O)
* NADPH (C00005, C21H30N7O17P3)
* NADP+ (C00006, C21H29N7O17P3)
* H+ (C00080, H)
* 4-Keto-2-undecylpyrroline (C21573, C15H27NO)
* 2-Undecylpyrrole (C21574, C15H27N)

Substrate-product pairs
* 4-Keto-2-undecylpyrroline / 2-Undecylpyrrole (RC03484)

Pathways
* Prodigiosin biosynthesis (map00333)
* Metabolic pathways (map01100)
* Biosynthesis of secondary metabolites (map01110)

Modules
* Undecylprodigiosin biosynthesis, L-proline => undecylprodigiosin (M00838)

Name of this reaction: 4-keto-2-undecylpyrroline,NADPH: oxidoreductase
KEGG reaction R11663

Orthologs
* oxidoreductase (redK, K21793)

Comment
* NADH (see R11666)

References
* Williamson NR et al. Biosynthesis of the red antibiotic, prodigiosin, in Serratia: identification of a novel 2-methyl-3-n-amyl-pyrrole (MAP) assembly pathway, definition of the terminal condensing enzyme, and implications for undecylprodigiosin biosynthesis in Streptomyces. Mol Microbiol 56:971-89 (2005) PMID:15853884
